# [ribosomal protein uS12]-L-aspartate:sulfur-donor,S-adenosyl-L-methionine C3-methylthiotransferase
KEGG reaction R10652

[Equation]
[Ribosomal protein uS12]-L-aspartate + Sulfur donor + 2 S-Adenosyl-L-methionine + Reduced acceptor <=> [Ribosomal protein uS12]-3-methylthioaspartate + S-Adenosyl-L-homocysteine + L-Methionine + 5'-Deoxyadenosine + Acceptor

[Compounds]
S-Adenosyl-L-methionine (C00019, C15H22N6O5S)
S-Adenosyl-L-homocysteine (C00021, C14H20N6O5S)
Acceptor (C00028)
Reduced acceptor (C00030)
L-Methionine (C00073, C5H11NO2S)
5'-Deoxyadenosine (C05198, C10H13N5O3)
Sulfur donor (C17023)
[Ribosomal protein uS12]-L-aspartate (C20756, C5H6N2O4R2)
[Ribosomal protein uS12]-3-methylthioaspartate (C20758, C6H8N2O4SR2)

[Substrate-product pairs]
S-Adenosyl-L-methionine / S-Adenosyl-L-homocysteine (RC00003)
S-Adenosyl-L-methionine / L-Methionine (RC00021)
[Ribosomal protein uS12]-L-aspartate / [Ribosomal protein uS12]-3-methylthioaspartate (RC03217)

[Enzymes]
[ribosomal protein uS12] (aspartate89-C3)-methylthiotransferase (EC 2.8.4.4)

[Orthologs]
ribosomal protein S12 methylthiotransferase (rimO, K14441): E. coli rimO

[Cross-references]
RHEA: 37090
